TPP1 (Homo sapiens): relations recorded in Recon X
The pairs below are inferred automatically from reactions and complexes. Any citations are for those, not for the pair itself.

TPP1 catalyses a step that follows the step catalysed by ALDH1A3 [PMID 3293467, 4778946, 6746633, 6884990, 7171621, 12810727]; ALDH3A1 [PMID 3293467, 4778946, 6746633, 6884990, 7171621, 12810727]; ALDH3B1 [PMID 3293467, 4778946, 6746633, 6884990, 7171621, 12810727]; ALDH3B2 [PMID 3293467, 4778946, 6746633, 6884990, 7171621, 12810727]; ANPEP [PMID 3293467, 4778946, 6746633, 7171621, 12675513]; BAAT [PMID 3293467, 4778946, 6746633, 7171621, 11980911]; CNDP1 [PMID 3293467, 4778946, 4919261, 6746633, 6993048, 7171621 and 2 more]; CNDP2 [PMID 964683, 3293467, 4074331, 4778946, 4919261, 6746633 and 4 more]; DPEP1 [PMID 964683, 3293467, 4074331, 4778946, 6746633, 7171621]; ENPP1 [PMID 3293467, 3741411, 4778946, 6746633, 6884990, 7171621 and 4 more]; GATM [PMID 3293467, 4778946, 6746633, 7171621, 8547310]; GNMT [PMID 3293467, 4778946, 6746633, 7171621, 10843803, 11810299]; HACD1 [PMID 3293467, 4778946, 6746633, 7171621, 8602861, 8661012 and 3 more]; HACD2 [PMID 3293467, 4778946, 6746633, 7171621, 8602861, 8661012 and 3 more]; LAP3 [PMID 3293467, 4778946, 6746633, 7171621, 12675513]; NUDT12 [PMID 3293467, 3741411, 4778946, 6746633, 6884990, 7171621 and 4 more]; PEPD [PMID 2317925, 3293467, 4778946, 6746633, 7171621, 14580160 and 2 more]; SHMT1 [PMID 627563, 3293467, 4778946, 6746633, 7171621, 8505317 and 2 more]; SLC36A1 [PMID 3293467, 4778946, 6746633, 7171621, 11390972, 11959859]; SLC38A1 [PMID 3293467, 4778946, 6746633, 7171621, 10747860, 10891391 and 4 more]; SLC38A2 [PMID 3293467, 4778946, 6746633, 7171621, 10747860, 10891391 and 4 more]; SLC38A4 [PMID 3293467, 4778946, 6746633, 7171621, 10747860, 10891391 and 4 more]; SLC38A5 [PMID 3293467, 4778946, 6746633, 7171621, 12845534, 18195088]; SLC3A2 [PMID 3293467, 4778946, 6746633, 7171621, 10734121, 10863037 and 1 more]; SLC6A14 [PMID 3293467, 4778946, 6746633, 7171621, 10747860, 10891391 and 4 more].
TPP1 catalyses a step that follows the step catalysed by SLC6A5 [PMID 3293467, 4778946, 6746633, 7171621, 12719981]; SLC7A10 [PMID 3293467, 4778946, 6746633, 7171621, 10734121, 10863037 and 1 more]; SLC7A5 [PMID 3293467, 4778946, 6746633, 7171621, 14770309, 14770310]; SLC7A6 [PMID 3293467, 4778946, 6746633, 7171621, 14770309, 14770310]; SLC7A8 [PMID 3293467, 4778946, 6746633, 7171621, 10734121, 10863037 and 1 more].
TPP1 catalyses a step that precedes the step catalysed by ALDH1A3 [PMID 3293467, 4778946, 6746633, 6884990, 7171621, 12810727]; ALDH3A1 [PMID 3293467, 4778946, 6746633, 6884990, 7171621, 12810727]; ALDH3B1 [PMID 3293467, 4778946, 6746633, 6884990, 7171621, 12810727]; ALDH3B2 [PMID 3293467, 4778946, 6746633, 6884990, 7171621, 12810727]; BAAT [PMID 3293467, 4778946, 6746633, 7171621, 11980911]; CNDP1 [PMID 3293467, 4778946, 4919261, 6746633, 6993048, 7171621 and 2 more]; CNDP2 [PMID 964683, 3293467, 4074331, 4778946, 4919261, 6746633 and 4 more]; DPEP1 [PMID 964683, 3293467, 4074331, 4778946, 6746633, 7171621]; ENPP1 [PMID 3293467, 3741411, 4778946, 6746633, 6884990, 7171621 and 4 more]; GATM [PMID 3293467, 4778946, 6746633, 7171621, 8547310]; GNMT [PMID 3293467, 4778946, 6746633, 7171621, 10843803, 11810299]; GSS [PMID 3293467, 4778946, 6746633, 7171621]; NUDT12 [PMID 3293467, 3741411, 4778946, 6746633, 6884990, 7171621 and 4 more]; PEPD [PMID 2317925, 3293467, 4778946, 6746633, 7171621, 14580160 and 2 more]; SHMT1 [PMID 3293467, 4778946, 6746633, 7171621, 8505317, 8611185 and 1 more]; SLC32A1 [PMID 3293467, 4778946, 6746633, 7171621, 12750892, 15383652]; SLC36A1 [PMID 3293467, 4778946, 6746633, 7171621, 11390972, 11959859]; SLC38A5 [PMID 3293467, 4778946, 6746633, 7171621, 12845534, 18195088]; SLC3A2 [PMID 3293467, 4778946, 6746633, 7171621, 10734121, 10863037 and 1 more]; SLC6A5 [PMID 3293467, 4778946, 6746633, 7171621, 12719981]; SLC7A10 [PMID 3293467, 4778946, 6746633, 7171621, 10734121, 10863037 and 1 more]; SLC7A5 [PMID 3293467, 4778946, 6746633, 7171621, 14770309, 14770310]; SLC7A6 [PMID 3293467, 4778946, 6746633, 7171621, 14770309, 14770310]; SLC7A8 [PMID 3293467, 4778946, 6746633, 7171621, 10734121, 10863037 and 1 more].
TPP1 controls consumption of Neuromedin B [PMID 12038963]; Neuromedin B (1-3) [PMID 12038963]; glycine [PMID 3293467, 4778946, 6746633, 7171621]; glycylsarcosine [PMID 3293467, 4778946, 6746633, 7171621]; sarcosine [PMID 3293467, 4778946, 6746633, 7171621].
TPP1 controls production of Neuromedin B [PMID 12038963]; Neuromedin B (1-3) [PMID 12038963]; glycine [PMID 3293467, 4778946, 6746633, 7171621]; glycylsarcosine [PMID 3293467, 4778946, 6746633, 7171621]; sarcosine [PMID 3293467, 4778946, 6746633, 7171621].